2-Deoxystreptamine (cpd01707) in ModelSEED biochemistry

formula C6H16N2O3, charge 2, mass 164.0; SMILES [NH3+][C@@H]1C[C@H]([NH3+])[C@@H](O)[C@H](O)[C@H]1O; InChIKey DTFAJAKTSMLKAT-JDCCYXBGSA-P

Synonyms: (1R,3S,4R,5r,6S)-4,5,6-trihydroxycyclohexane-1,3-diaminium; 2-deoxysteptamine; 2-deoxystreptaminium dication; 2-deoxystreptaminium(2+)

KEGG C02627; MetaCyc CPD-10151; ChEBI 65069

Formed in:
- L-Glutamine + 2-Deoxy-3-keto-scyllo-inosamine <=> 2-Oxoglutaramate + 2-Deoxystreptamine (rxn15845, EC 2.6.1.-, 2.6.1.101)
Consumed in:
- UDP-N-acetylglucosamine + 2-Deoxystreptamine <=> UDP + H+ + 2'-N-Acetylparomamine (rxn15848, EC 2.4.1.-, 2.4.1.283)
- UDP-glucose + 2-Deoxystreptamine <=> UDP + H+ + 2'-deamino-2'-hydroxyparomamine (rxn23402, EC 2.4.1.-, 2.4.1.284)
- 2-Deoxystreptamine + UDP-D-galactopyranose <=> UDP + H+ + galacamine (rxn59875)
- S-Adenosyl-L-methionine + 2-Deoxystreptamine <=> S-Adenosyl-homocysteine + H+ + hyosamine (rxn60647)